# Isoprenoids

SwissLipids class SLM:000508864.
Parent class: Prenol Lipids
ChEBI: CHEBI:24913
Lipid structures in the class: 11